Epithelial cell fate in the nephron tubule is mediated by the ETS transcription factors etv5a and etv4 during zebrafish kidney development
Epithelial cell fate in the nephron tubule is mediated by the ETS transcription factors etv5a and etv4 during zebrafish kidney development. Amanda N. Marra, et al. Dev Biol. ;411(2):231-245. PMC4783290, F7

Interplay between retinoic acid (RA), etv5a, and Notch signaling in the renal progenitor field mediates multiciliated cell (MCC) formation during nephrogenesis. etv5a responds downstream of RA signaling to promote MCC fate, although it is likely that etv5a is not the only target of RA in this pathway. Conversely, Notch signaling inhibits etv5a activity to restrict MCC formation and favor transportive cell identity. In addition, etv4 promotes MCC fate, although it is not resolved if etv4 acts within renal progenitors or neighboring tissues, and whether other known MCC specification factors impact etv4 in other embryonic locales to affect pronephros development. Abbreviations: P (podocyte), N (neck), PCT (proximal convoluted tubule), PST (proximal straight tubule), DE (distal early), CS (corpuscle of Stannius), DL (distal late), PD (pronephric duct), C (cloaca).

Text mining of the figure suggests these Homo sapiens genes: ETV4, MCC, CS, PDC
